Possible Homo sapiens genes, matched automatically to the figure's text: TK2, SUCLG1, SUCLG2
Possible Mus musculus genes, matched automatically to the figure's text: Tk2, Suclg1, Suclg2

Caption: TK2, SUCLG1, or SUCLG2 regulates mtDNA synthesis. In the salvage pathway, the pre-formed deoxyribothymidine enters the mitochondria. The deoxyribonucleoside is then catalyzed by the thymokinases TMPK and TDPK to phosphorylate the deoxyribonucleoside into the triphosphate form in the subsequent three phosphorylation steps, and further synthesize mtDNA. Among them, TK2 and TDPK are encoded by the nuclear genes TK2 and SUCLG1/SUCLG2, respectively. TK2, (1) Thymidine Kinase 2, (2) Thymidine kinase; SUCLG1, succinic acid A ligase α subunit; SUCLG2, succinate-CoA ligase GDP-forming β subunit; Thymidine, deoxyribosylthymine; TMPK, Thymidylate kinase; TDPK, Thiamine diphosphokinase; SUCL, Succinyl CoA ligase; TMP, Thymidine monophosphate; TDP, Thymidine diphosphate; TTP, Thymidine 5'-triphosphate.
Paper: Mitochondrial DNA Depletion Syndrome and Its Associated Cardiac Disease. Haiying Wang, et al. Front Cardiovasc Med. 2021;8:808115. PMC8882844, F2
Pathway figure: Mitochondrial DNA Depletion Syndrome and Its Associated Cardiac Disease
